EC 3.4.23.B8: human T-cell leukemia virus type 1 protease (BRENDA) (part 1 of 4)
Reaction: Processing at the authentic HIV-1 PR recognition site and release of the mature p17 matrix and the p24 capsid protein, as a result of the cleavage of the -SQNY-/-PIVQ- cleavage site.
Class: Hydrolases > Acting on peptide bonds (peptidases) > Aspartic endopeptidases
Synonyms: C2A HTLV-1 PR, HTLV-1 PR, HTLV-1 protease, HTLV-I PR, HTLV-I protease, human T cell leukemia virus PR, human T cell leukemia virus protease, human T-cell leukemia virus type 1 protease, human T-lymphotropic virus type I protease, More, retropepsin (human T-cell leukemia virus), simian T-cell leukemia virus endopeptidase

Protein:
- Human T-cell leukemia virus type I [Kobayashi 1991, Llido 1993, Ding 1998a, Hayakawa 1992, Akaji 2003, Tözser 2000, Davis 2003, Louis 1999, Saiga 1993, Ding 1998b, Pettit 1998, Mariani 2003, Ha 2002, Shuker 2003, Bagossi 2005, Zhang 2008, Naka 2006, Kimura 2007, Nguyen 2008, Tatsumi 2010, Satoh 2010, Nguyen 2011a, Nguyen 2011b, Li 2010, Kumada 2011]
- HTLV-1; Human T-cell leukemia virus type I [Alvarez 2006, Li 2005, Kuhnert 2015, Kheirabadi 2016, Selvaraj 2015]
- HTLV-I; Human T-cell leukemia virus type I [Herger 2004, Kadas 2004]
- gag-pro-pol (P03362) (Gag-Pol polyprotein); Human T-cell leukemia virus type I [Selvaraj 2014]
- gag-pro-pol (P03362) (Gag-Pro-Pol-polyprotein including protease); Human T-cell leukemia virus type I, Human T-cell leukemia virus type I Japan ATK-1 subtype A [Rücker 2011]
- prt (Q82134); Human T-cell leukemia virus type I [Ma 2015]

Natural substrates and products:
- no cleavage of poly(A)-binding protein in transfected COS-7 cells; Human T-cell leukemia virus type I [Alvarez 2006]
- the cleavage site between the capsid and the nucleocapsid protein of HTLV-1 is evolutionary optimized for rapid hydrolysis; Human T-cell leukemia virus type I [Tözser 2000]
- the enzyme produces the mature strucrtural proteins and enzymes essential for viral replication; Human T-cell leukemia virus type I [Shuker 2003]
- eukaryotic initiation factor eIF4GI + H2O -> ? (in transfected COS-7 cells); Human T-cell leukemia virus type I [Alvarez 2006]
- HTLV-1 Gag + H2O -> ? (processing of the HTLV-1 Gag protein); Human T-cell leukemia virus type I [Pettit 1998]

Substrates and products:
- no cleavage of poly(A)-binding protein; Human T-cell leukemia virus type I [Alvarez 2006]
- no cleavage using substrates: VILPIQAP, VILPIQA, VILPIQ, PPVILPI, PVILPI; Human T-cell leukemia virus type I [Naka 2006]
- preference for Pro at the P1' position and for Ile at the P2 position. Hydrophobic Phe and Gln residues are acceptable in the P3 position and a Gln residue at the P4 position; Human T-cell leukemia virus type I [Naka 2006]
- specificity of wild-type and mutant HTLV-1 PRs with diverse cleavage sites, overview; Human T-cell leukemia virus type I [Kadas 2004]
- the 10 C-terminal residues of HTLV-I protease are not necessary for enzymatic activity; Human T-cell leukemia virus type I [Herger 2004]
- the active site of the HTLV-1 protease may have subtle differences in substrate recognition compared with the HIV-1 protease; Human T-cell leukemia virus type I [Pettit 1998]
- the original HIV-1 matrix/capsid cleavage site substrate and most of its substituted peptides are not hydrolyzed by the HTLV-1 enzyme; Human T-cell leukemia virus type I [Tözser 2000]
- the substrate binding site of HTLV-I protease is different from the substrate binding sites of pspsin and HIV-1 protease; Human T-cell leukemia virus type I [Ding 1998a]
- (((4-((4-dimethylamino)phenyl)azo)phenyl)sulfonyl)amino-(gamma-aminobutyric acid)-PQVL-F(NO2)-VMH-(5-(2-aminoethylamino)-1-naphthalenesulfonic acid) + H2O -> (((4-((4-dimethylamino)phenyl)azo)phenyl)sulfonyl)amino-(gamma-aminobutyric acid)-PQVL + F(NO2)-VMH-(5-(2-aminoethylamino)-1-naphthalenesulfonic acid); Human T-cell leukemia virus type I [Ha 2002]
- (((4-((4-dimethylamino)phenyl)azo)phenyl)sulfonyl)amino-(gamma-aminobutyric acid)-PQVL-PVMH-(5-(2-aminoethylamino)-1-naphthalenesulfonic acid) + H2O -> (((4-((4-dimethylamino)phenyl)azo)phenyl)sulfonyl)amino-(gamma-aminobutyric acid)-PQVL + PVMH-(5-(2-aminoethylamino)-1-naphthalenesulfonic acid); Human T-cell leukemia virus type I [Ha 2002]
- 4-((4-dimethylaminophenylazo)benzoyl)-(gamma-aminobutyric acid)-PQVL-(4-nitro)Phe-VMH-(5-(2-aminoethylamino)-1-naphthalenesulfonic acid) + H2O -> ?; Human T-cell leukemia virus type I [Ha 2002]
- Ac-Ala-Pro-Gln-Val-Sta-Val-Met-His-Pro -> ? (substrate analogue, based on the natural MA/CA cleavage site of HTLV-I protease); Human T-cell leukemia virus type I, Human T-cell leukemia virus type I Japan ATK-1 subtype A [Rücker 2011]
- Ac-DALLITPVLQLSPAF-OH + H2O -> Ac-DALLITPVLQL-OH + SPAF-OH (peptide corresponding to the amino acids ranging from Asp1157 to Ala1169 of the pol open reading frame of HTLV-I); Human T-cell leukemia virus type I [Mariani 2003]
- Ac-KDKT-(N-o-aminobenzoyl)KVL-(4-nitro)FVQPKK-NH2 + H2O -> Ac-KDKT-(N-o-aminobenzoyl)KVL + (4-nitro)FVQPKK-NH2 (fluorogenic substrate); Human T-cell leukemia virus type I [Li 2005]
- Ace-Pro-Val-Ile-Leu-Pro-Ile-NMe + H2O -> Ace-Pro-Val-Ile-Leu + Pro-Ile-NMe; Human T-cell leukemia virus type I [Ma 2015]
- APQVLF(NO2)VMHPL + H2O -> ?; Human T-cell leukemia virus type I [Kobayashi 1991, Ding 1998a]
- APQVLF(NO2)VMHPL + H2O -> APQVL + F(NO2)VMHP; Human T-cell leukemia virus type I [Li 2010]
- APQVLNphVMHPL + H2O -> ?; Human T-cell leukemia virus type I [Ding 1998a]
- APQVLPVMHP + H2O -> APQVL + PVMHP; Human T-cell leukemia virus type I [Davis 2003, Louis 1999, Kadas 2004, Li 2010]
- APQVLPVMHPHG + H2O -> APQVL + PVMHPHG; Human T-cell leukemia virus type I [Kobayashi 1991, Ding 1998a, Ding 1998b, Shuker 2003]
- dabsyl-(GABA)-PQVLPVMH-EDANS + H2O -> dabsyl-(GABA)-PQVL + PVMH-EDANS (fluorogenic peptide substrate containing a MA/CA cleavage site); Human T-cell leukemia virus type I [Herger 2004]
- dabsyl-KTKVLVVQPK-EDANS + H2O -> dabsyl-KTKVL + VVQPK-EDANS (i.e. peptide substrate IB268, fluorescent-labeled); Human T-cell leukemia virus type I [Kadas 2004]
- DELILPVKRK + H2O -> DELIL + PVKRK; Human T-cell leukemia virus type I [Kadas 2004]
- DKELYPLTSL + H2O -> DKELY + PLTSL (low activity); Human T-cell leukemia virus type I [Kadas 2004]
- DPASILPVIP + H2O -> DPASIL + PVIP; Human T-cell leukemia virus type I [Davis 2003, Louis 1999, Shuker 2003, Kadas 2004]
- eukaryotic initiation factor eIF4GI + H2O -> ?; Human T-cell leukemia virus type I [Alvarez 2006]
- gag precursor + H2O -> ?; Human T-cell leukemia virus type I [Kobayashi 1991]
- gag precursor + H2O -> ? (HRTV-1 gag precursor polyprotein); Human T-cell leukemia virus type I [Saiga 1993]
- gag precursor + H2O -> ? (HTVL-1 Gag); Human T-cell leukemia virus type I [Pettit 1998]
- IPFAAAQQRK + H2O -> IPFAA + AQQRK; Human T-cell leukemia virus type I [Kadas 2004]
- IQPLIMAVVNR + H2O -> IQPLIM + AVVNR (good substrate); Human T-cell leukemia virus type I [Kadas 2004]
- IRKILFLDG + H2O -> IRKIL + FLDG; Human T-cell leukemia virus type I [Kadas 2004]
- IRQVLFLEKI + H2O -> IRQVL + FLEKI (good substrate); Human T-cell leukemia virus type I [Kadas 2004]
- KAKVLVVQPK + H2O -> KAKVL + VVQPK; Human T-cell leukemia virus type I [Tözser 2000]
- KDKVLVVQPK + H2O -> KDKVL + VVQPK; Human T-cell leukemia virus type I [Tözser 2000]
- KGKVLVVQPK + H2O -> KGKVL + VVQPK; Human T-cell leukemia virus type I [Tözser 2000]
- KGPPVICPIQA + H2O -> KGPPVIC + PIQA (the preferred amino acids at the P1 position, except for Leu, are hydrophobic Phe and sulfur-containing amino acids (Met and Cys). Substrates which contain a charged side chain at the P1 position are not cleaved); Human T-cell leukemia virus type I [Naka 2006]
- KGPPVIFPIQA + H2O -> KGPPVIF + PIQA (the preferred amino acids at the P1 position, except for Leu, are hydrophobic Phe and sulfur-containing amino acids (Met and Cys). Substrates which contain a charged side chain at the P1 position are not cleaved); Human T-cell leukemia virus type I [Naka 2006]
- KGPPVILPIQA + H2O -> KGPPVIL + PIQA (Pro residue at the P1' position is the preferred amino acid for hydrolysis, and no replacement at the P1' position seems to be tolerated); Human T-cell leukemia virus type I [Naka 2006]
- KGPPVILPIQAP + H2O -> ? (12-residue standard peptide, 100% cleavage); Human T-cell leukemia virus type I [Naka 2006]
- KGPPVILPIQAP + H2O -> KGPPVIL + PIQAP; Human T-cell leukemia virus type I [Louis 1999, Shuker 2003, Kadas 2004]
- KGPPVIMPIQA + H2O -> KGPPVIM + PIQA (the preferred amino acids at the P1 position, except for Leu, are hydrophobic Phe and sulfur-containing amino acids (Met and Cys). Substrates which contain a charged side chain at the P1 position are not cleaved); Human T-cell leukemia virus type I [Naka 2006]
- KGVKVLVVQPK + H2O -> KGKVL + VVQPK; Human T-cell leukemia virus type I [Tözser 2000]
- KLKVLVVQPK + H2O -> KLKVL + VVQPK; Human T-cell leukemia virus type I [Tözser 2000]
- KPVKVLVVQPK + H2O -> KPKVL + VVQPK; Human T-cell leukemia virus type I [Tözser 2000]
- KQPAILVHTPG + H2O -> KQPAIL + VHTPG; Human T-cell leukemia virus type I [Shuker 2003]
- KSKVLVVQPK + H2O -> KSKVL + VVQPK; Human T-cell leukemia virus type I [Tözser 2000]
- KTAVLVVQPK + H2O -> KTAVL + VVQPK; Human T-cell leukemia virus type I [Tözser 2000]
- KTDVLVVQPK + H2O -> KTDVL + VVQPK; Human T-cell leukemia virus type I [Tözser 2000]
- KTFVLVVQPK + H2O -> KTFVL + VVQPK; Human T-cell leukemia virus type I [Tözser 2000]
- KTGVLVVQPK + H2O -> KTGVL + VVQPK; Human T-cell leukemia virus type I [Tözser 2000]
- KTKFLVVQPK + H2O -> KTKFL + VVQPK; Human T-cell leukemia virus type I [Tözser 2000]
- KTKILVVQPK + H2O -> KTKIL + VVQPK; Human T-cell leukemia virus type I [Tözser 2000]
- KTKLLVVQPK + H2O -> KTKLL + VVQPK; Human T-cell leukemia virus type I [Tözser 2000]
- KTKVAVVQPK + H2O -> KTKVA + VVQPK; Human T-cell leukemia virus type I [Tözser 2000]
- KTKVFVVQPK + H2O -> KTKVF + VVQPK; Human T-cell leukemia virus type I [Tözser 2000]
- KTKVGFVQPK + H2O -> KTKVG + FVQPK; Human T-cell leukemia virus type I [Tözser 2000]
- KTKVGIVQPK + H2O -> KTKVG + IVQPK; Human T-cell leukemia virus type I [Tözser 2000]
- KTKVGVVQPK + H2O -> KTKVG + VVQPK; Human T-cell leukemia virus type I [Tözser 2000]
- KTKVLFVQPK + H2O -> KTKVL + FVQPK; Human T-cell leukemia virus type I [Tözser 2000]
- KTKVLIVQPK + H2O -> KTKVL + IVQPK; Human T-cell leukemia virus type I [Tözser 2000]
- KTKVLLVQPK + H2O -> KTKVL + LVQPK; Human T-cell leukemia virus type I [Tözser 2000]
- KTKVLVVQPK + H2O -> KTKVL + VVQPK; Human T-cell leukemia virus type I [Kobayashi 1991, Ding 1998a, Tözser 2000, Davis 2003, Louis 1999, Shuker 2003, Li 2010]
- KTKVLVVQPK + H2O -> KTKVL + VVQPK (i.e. peptide substrate IB268, good substrate); Human T-cell leukemia virus type I [Kadas 2004]
- KTKVMGVVQPK + H2O -> KTKVM + VVQPK; Human T-cell leukemia virus type I [Tözser 2000]
- KTKVMVVQPK + H2O -> KTKVM + VVQPK; Human T-cell leukemia virus type I [Tözser 2000]
- KTKVYVVQPK + H2O -> KTKVY + VVQPK; Human T-cell leukemia virus type I [Tözser 2000]
- KTLVLVVQPK + H2O -> KTLVL + VVQPK; Human T-cell leukemia virus type I [Tözser 2000]
- KTSVLVVQPK + H2O -> KTSVL + VVQPK; Human T-cell leukemia virus type I [Tözser 2000]
- KTVVLVVQPK + H2O -> KTVVL + VVQPK; Human T-cell leukemia virus type I [Tözser 2000]
- KVKVLVVQPK + H2O -> KVKVL + VVQPK; Human T-cell leukemia virus type I [Tözser 2000]
- LTFTFPVVFMRR + H2O -> LTFTF + PVVFMRR (low activity); Human T-cell leukemia virus type I [Kadas 2004]
- N6-(7-methoxycoumarin-4-yl)acetyl-L-Lys-L-Ala-L-Pro-L-Gln-L-Val-L-Leu-4-nitro-L-phenylalanine-L-Val-L-Met-L-His-L-Pro-L-Leu + H2O -> L-Lys-(7-methoxycoumarin-4-yl)acetyl-L-Ala-L-Pro-L-Gln-L-Val-L-Leu + 4-nitro-L-phenylalanine-L-Val-L-Met-L-His-L-Pro-L-Leu; Human T-cell leukemia virus type I [Kumada 2011]
- PKDIFPVTET + H2O -> PKDIF + PVTET; Human T-cell leukemia virus type I [Kadas 2004]
- PLQVLTLNIERR + H2O -> PLQVL + TLNIERR; Human T-cell leukemia virus type I [Kadas 2004]
- PPAILPIISE + H2O -> PPAIL + PIISE; Human T-cell leukemia virus type I [Shuker 2003]
- PPAILPIISE + H2O -> PPAIL + PIISE (good substrate); Human T-cell leukemia virus type I [Kadas 2004]
- PPMVGVLDAP + H2O -> PPMVG + VLDAP; Human T-cell leukemia virus type I [Kadas 2004]
- PPVILPIQ + H2O -> ?; Human T-cell leukemia virus type I [Naka 2006]
- PPVILPIQA + H2O -> ? (a 9-residue peptide is cleaved approximately at 85% of the 12-residue standard peptide); Human T-cell leukemia virus type I [Naka 2006]
- PPVILPIQAP + H2O -> ?; Human T-cell leukemia virus type I [Naka 2006]
- PPVMGVLDAP + H2O -> PPVMG + VLDAP; Human T-cell leukemia virus type I [Shuker 2003]
- PQVLPVMHP + H2O -> PQVL + PVMHP; Human T-cell leukemia virus type I [Shuker 2003, Nguyen 2008]
- PVILPIQ + H2O -> ? (minimal sequence required for substrate recognition is a 7-residue peptide); Human T-cell leukemia virus type I [Naka 2006]
- PVILPIQA + H2O -> ?; Human T-cell leukemia virus type I [Naka 2006]
- PVILPIQAP + H2O -> ?; Human T-cell leukemia virus type I [Naka 2006]
- PVVAMPVVIK + H2O -> PVVAM + PVVIK; Human T-cell leukemia virus type I [Kadas 2004]
- RATVLTVALH + H2O -> RATVL + TVALH; Human T-cell leukemia virus type I [Kadas 2004]
- TKVLVVQPK + H2O -> TKVL + VVQPK; Human T-cell leukemia virus type I [Tözser 2000, Shuker 2003]
- VLQLYPIVQ + H2O -> VLQLY + PIVQ; Human T-cell leukemia virus type I [Tözser 2000]
- VMQIYPIVQ + H2O -> VMQIY + PIVQ; Human T-cell leukemia virus type I [Tözser 2000]
- VSQCYPIVG + H2O -> VSQCY + PIVG (peptides with an Ile or Leu at position P2 are the best substrate, lower activity with Val or Cys at position P2, no activity with Ala, Phe, Gly Thr or An at position P2); Human T-cell leukemia virus type I [Bagossi 2005]
- VSQIYPIVG + H2O -> VSQIY + PIVG (peptides with an Ile or Leu at position P2 are the best substrate, lower activity with Val or Cys at position P2, no activity with Ala, Phe, Gly Thr or An at position P2); Human T-cell leukemia virus type I [Bagossi 2005]
- VSQIYPIVQ + H2O -> VSQIY + PIVQ; Human T-cell leukemia virus type I [Tözser 2000]
- VSQLYPIVG + H2O -> VSQLY + PIVG (peptides with an Ile or Leu at position P2 are the best substrate, lower activity with Val or Cys at position P2, no activity with Ala, Phe, Gly Thr or An at position P2); Human T-cell leukemia virus type I [Bagossi 2005]
- VSQLYPIVQ + H2O -> VSQLY + PIVQ; Human T-cell leukemia virus type I [Tözser 2000]
- VSQNYPIVQ + H2O -> VSQNY + PIVQ; Human T-cell leukemia virus type I [Shuker 2003]
- VSQVYPIVG + H2O -> VSQVY + PIVG (peptides with an Ile or Leu at position P2 are the best substrate, lower activity with Val or Cys at position P2, no activity with Ala, Phe, Gly Thr or An at position P2); Human T-cell leukemia virus type I [Bagossi 2005]
- VSQVYPIVQ + H2O -> VSQVY + PIVQ; Human T-cell leukemia virus type I [Tözser 2000]
- YVEPTAPQVLPVMHP + H2O -> ?; Human T-cell leukemia virus type I [Kobayashi 1991, Ding 1998a, Shuker 2003]

Metals and ions:
- NaCl (activates at 4 M); Human T-cell leukemia virus type I [Kadas 2004]

Inhibitors (-):
- Ac-Thr-Ile-Nle(reduced peptide bond)-Nle-Gln-Arg; Arg-Val-Leu(reduced peptide bond)-Phe-Glu-Ala-Nle-NH2; Ser-Gln-Asn-Phe(reduced peptide bond)-Pro-Ile-Val; Human T-cell leukemia virus type I [Shuker 2003]
- currently employed HIV protease inhibitors can not be used to treat HTLV infections; Human T-cell leukemia virus type I [Ding 1998a]
- design of inhibitory compounds that circumvent the dominant residue Met37 in the binding pocket; Human T-cell leukemia virus type I [Selvaraj 2014]
- inhibitor design and evaluation of 15 inhibitory compounds based on the conformations of a class of HIV-1 aspartyl protease inhibitor sulfonamid-peptoid, molecular docking study and molecular dynamics simulations, hydrogen bond patterns, overview. The addition of two cyclic hydrocarbons to both ends of sulfonamide peptoids leads to the formation of new hydrophobic interactions due to the semi-circular form of these compounds, connecting the first chain of protease to the two ends of tested ligands via hydrophobic interactions. The strongest H-bond interaction has occurs between 2-(4-tert-butylphenyl)-N-carbamoyl-N-[3-[([[(3,5-dichloro-4-oxopyridin-1(4H)-yl)methyl]sulfamoyl]carbonyl)amino]-3-[3-(hydroxyamino)-4-oxopyrrolidin-1-yl]propyl]acetamide and N-(3-[[(benzylsulfamoyl)carbonyl]amino]-1-cyclopentylpropyl)-N-carbamoyl-N2-hydroxy-N2-(hydroxymethyl)glycinamide inhibitors with both S3 and S4 subsite in first chain of HTLV-1 protease; Human T-cell leukemia virus type I [Kheirabadi 2016]
- inhibitor library screening, free energy calculation, molecular docking, and molecular dynamics simulations, molecular modelling using the crystal structure of HTLV-1 PR (PDB ID 2B7F), overview. Molecular recognition and interaction analysis. HIV protease drugs fail to inhibit HTLV-1 infections. The active site region is expanded in HTLV-1 protease, and the known HIV protease drugs cannot sustain the inhibitory profile against the HTLV-1 PR; Human T-cell leukemia virus type I [Selvaraj 2015]
- results show that a tetrapeptide sequence is necessary to achieve potent inhibition; Human T-cell leukemia virus type I [Naka 2006]
- several inhibitors of HIV-1 or other retrovitral proteinases are tested on HTLV-1 proteinase, only two inhibit with a Ki-value lower than 100 nM; Human T-cell leukemia virus type I [Louis 1999]
- structure-function relationships and binding mode analysis, detailed overview. Comparisons with HIV protease; Human T-cell leukemia virus type I [Kuhnert 2015]
- the HIV type 1 protease inhibitors indinavir, saquinavir, ritonavir, or nelfinavir fail to block processing of HTLV-1 Gag; Human T-cell leukemia virus type I [Pettit 1998]
- (2R)-2-[(3-[[(R)-amino(hydroxy)methyl][2-hydroxy-2-(naphthalen-2-yl)ethyl]amino]-3-cyclopentylpropyl)amino]-N-benzyl-2-hydroxyethanesulfonamide; Human T-cell leukemia virus type I [Kheirabadi 2016]
- (R)-N-isobutyl-3-(((2S,3S)-3-((2S)-2-[(2S)-2-(2,2-dimethyl)butanoylamino-2-phenyl]acetylamino-3,3-dimethyl)-butanoylamino-2-hydroxy-4-phenyl))butanoyl-5,5-dimethyl-1,3-thiazolidine-4-carboxamide; Human T-cell leukemia virus type I [Zhang 2008]
- (R)-N-isobutyl-3-(((2S,3S)-3-((2S)-2-[(2S)-2-(2-methyl)pentanoylamino-2-phenyl]acetylamino-3,3-dimethyl)- butanoylamino-2-hydroxy-4-phenyl))butanoyl-5,5-dimethyl-1,3-thiazolidine-4-carboxamide; Human T-cell leukemia virus type I [Zhang 2008]
- (R)-N-isobutyl-3-(((2S,3S)-3-((2S)-2-[(2S)-2-(3,3-dimethyl)butanoylamino-2-phenyl]acetylamino-3,3-dimethyl)-butanoylamino-2-hydroxy-4-phenyl))butanoyl-5,5-dimethyl-1,3-thiazolidine-4-carboxamide; Human T-cell leukemia virus type I [Zhang 2008]
- (R)-N-isobutyl-3-(((2S,3S)-3-((2S)-2-[(2S)-2-(3-methyl)butanoylamino-2-phenyl]acetylamino-3,3-dimethyl)-butanoylamino-2-hydroxy-4-phenyl))butanoyl-5,5-dimethyl-1,3-thiazolidine-4-carboxamide; Human T-cell leukemia virus type I [Zhang 2008]
- (R)-N-isobutyl-3-(((2S,3S)-3-((2S)-2-[(2S)-2-(3-methyl)pentanoylamino-2-phenyl]acetylamino-3,3-dimethyl)butanoylamino-2-hydroxy-4-phenyl))butanoyl-5,5-dimethyl-1,3-thiazolidine-4-carboxamide; Human T-cell leukemia virus type I [Zhang 2008]
- (R)-N-isobutyl-3-(((2S,3S)-3-((2S)-2-[(2S)-2-(3-phenyl)-propanoylamino-2-phenyl]acetylamino-3,3-dimethyl)butanoylamino-2-hydroxy-4-phenyl))butanoyl-5,5-dimethyl-1,3-thiazolidine-4-carboxamide; Human T-cell leukemia virus type I [Zhang 2008]
- (R)-N-isobutyl-3-(((2S,3S)-3-((2S)-2-[(2S)-2-(4-methyl)pentanoylamino-2-phenyl]acetylamino-3,3-dimethyl) butanoylamino-2-hydroxy-4-phenyl))butanoyl-5,5-dimethyl-1,3-thiazolidine-4-carboxamide; Human T-cell leukemia virus type I [Zhang 2008]
- (R)-N-isobutyl-3-(((2S,3S)-3-((2S)-2-[(2S)-2-acetylamino-2-phenyl]acetylamino-3,3-dimethyl)butanoylamino-2-hydroxy-4-phenyl))butanoyl-5,5-dimethyl-1,3-thiazolidine-4-carboxamide; Human T-cell leukemia virus type I [Zhang 2008]
- (R)-N-isobutyl-3-(((2S,3S)-3-((2S)-2-[(2S)-2-amino-2-phenyl]acetylamino-3,3-dimethyl)butanoylamino-2-hydroxy-4-phenylbutanoyl))-5,5-dimethyl-1,3-thiazolidine-4-carboxamide; Human T-cell leukemia virus type I [Zhang 2008]
- (R)-N-isobutyl-3-(((2S,3S)-3-((2S)-2-[(2S)-2-benzoylamino-2-phenyl]acetylamino-3,3-dimethyl)butanoylamino-2-hydroxy-4-phenyl))butanoyl-5,5-dimethyl-1,3-thiazolidine-4-carboxamide; Human T-cell leukemia virus type I [Zhang 2008]
- (R)-N-isobutyl-3-(((2S,3S)-3-((2S)-2-[(2S)-2-cyclohexanecarbonylamino-2-phenyl]acetylamino-3,3-dimethyl)-butanoylamino-2-hydroxy-4-phenyl))butanoyl-5,5-dimethyl-1,3-thiazolidine-4-carboxamide; Human T-cell leukemia virus type I [Zhang 2008]
- (R)-N-isobutyl-3-(((2S,3S)-3-((2S)-2-[(2S)-2-isobutyrylamino-2-phenyl]acetylamino-3,3-dimethyl)butanoylamino-2-hydroxy-4-phenyl))butanoyl-5,5-dimethyl-1,3-thiazolidine-4-carboxamide; Human T-cell leukemia virus type I [Zhang 2008]
- (R)-N-isobutyl-3-(((2S,3S)-3-((2S)-2-[(2S)-2-pentanoylamino-2-phenyl]acetylamino-3,3-dimethyl)butanoylamino-2-hydroxy-4-phenyl))butanoyl-5,5-dimethyl-1,3-thiazolidine-4-carboxamide; Human T-cell leukemia virus type I [Zhang 2008]
- (R)-N-isobutyl-3-(((2S,3S)-3-((2S)-2-[(2S)-2-propionylamino-2-phenyl]acetylamino-3,3-dimethyl)butanoylamino-2-hydroxy-4-phenyl))butanoyl-5,5-dimethyl-1,3-thiazolidine-4-carboxamide; Human T-cell leukemia virus type I [Zhang 2008]
- (R)-N-isobutyl-3-[[(2S,3S)-3-[(2S)-2-[(2S)-2-butyrylamino-2-phenyl]acetylamino-3,3-dimethyl]butanoylamino-2-hydroxy-4-phenyl]]butanoyl-5,5-dimethyl-1,3-thiazolidine-4-carboxamide; Human T-cell leukemia virus type I [Zhang 2008]
- (R)-N-isobutyl-3-[[(2S,3S)-3-[(2S)-2-[(2S)-2-cyclopropanecarbonylamino-2-phenyl]acetylamino-3,3-dimethyl]butanoylamino-2-hydroxy-4-phenyl]]butanoyl-5,5-dimethyl-1,3-thiazolidine-4-carboxamide; Human T-cell leukemia virus type I [Zhang 2008]
- (R)-N-Isobutyl-3-[[(2S,3S)-3-[(2S)-2-[(2S)-2-pivaloylamino-2-phenyl]acetylamino-3,3-dimethyl]butanoylamino-2-hydroxy-4-phenyl]]butanoyl-5,5-dimethyl-1,3-thiazolidine-4-carboxamide; Human T-cell leukemia virus type I [Zhang 2008]
- 2-(4-tert-butylphenyl)-N-carbamoyl-N-[3-([[(pyridin-1(2H)-ylmethyl)sulfamoyl]carbonyl]amino)-3-(pyrrolidin-1-yl)propyl]acetamide; Human T-cell leukemia virus type I [Kheirabadi 2016]
- 2-(4-tert-butylphenyl)-N-carbamoyl-N-[3-[([[(3,5-dichloro-4-oxopyridin-1(4H)-yl)methyl]sulfamoyl]carbonyl)amino]-3-[3-(hydroxyamino)-4-oxopyrrolidin-1-yl]propyl]acetamide; Human T-cell leukemia virus type I [Selvaraj 2015]
- 2-(4-tert-butylphenyl)-N-carbamoyl-N-[3-[([[(3,5-dichloro-4-oxopyridin-1(4H)-yl)methyl]sulfamoyl]carbonyl)amino]-3-[3-(hydroxyamino)-4-oxopyrrolidin-1-yl]propyl]acetamide (strong inhibition, enzyme-bound structure modelling and molecular dynamics); Human T-cell leukemia virus type I [Kheirabadi 2016]
- 4-[(anilinocarbonyl)amino]-6-chlorobenzene-1,3-disulfonamide; Human T-cell leukemia virus type I [Louis 1999]
- Ac-Ala-Pro-Gln-Val-Sta-Val-Met-His-Pro (19% inhibition at 50 nM); Human T-cell leukemia virus type I [Satoh 2010]
- Ac-Ala-Pro-Gln-Val-statine-Val-Met-His-Pro (binding mode in an extended conformation at the active site, competitive, binding-involved residues of the S2/S2'-subsite, overview); Human T-cell leukemia virus type I [Li 2005]
- Ac-Ala-Val-allophenylnorstatine-(R)-5,5-dimethyl-1,3-thiazolidine-4-carboxylic acid-Val-Met-NH2 (HTLV-I inhibition 56%); Human T-cell leukemia virus type I [Kimura 2007]
- Ac-allophenylnorstatine-Pro-Val-Met-His-OH (HTLV-I inhibition below 30%); Human T-cell leukemia virus type I [Kimura 2007]
- Ac-Gln-(R)-S-methyl-L-cysteine-allophenylnorstatine-(R)-5,5-dimethyl-1,3-thiazolidine-4-carboxylic acid-Val-Met-NH2 (HTLV-I inhibition 51%); Human T-cell leukemia virus type I [Kimura 2007]
- Ac-Gln-Ile-allophenylnorstatine-(R)-5,5-dimethyl-1,3-thiazolidine-4-carboxylic acid-Val-Met-NH2 (HTLV-I inhibition 85%); Human T-cell leukemia virus type I [Kimura 2007]
- Ac-Gln-Leu-allophenylnorstatine-(R)-5,5-dimethyl-1,3-thiazolidine-4-carboxylic acid-Val-Met-NH2 (HTLV-I inhibition 54%); Human T-cell leukemia virus type I [Kimura 2007]
- Ac-Gln-Val-allophenylnorstatine-(R)-5,5-dimethyl-1,3-thiazolidine-4-carboxylic acid- (R)-S-methyl-L-Cys-Met-NH2 (HTLV-I inhibition below 30%); Human T-cell leukemia virus type I [Kimura 2007]
- Ac-Gln-Val-allophenylnorstatine-(R)-5,5-dimethyl-1,3-thiazolidine-4-carboxylic acid-Ile-Met-NH2 (HTLV-I inhibition 74%); Human T-cell leukemia virus type I [Kimura 2007]
- Ac-Gln-Val-allophenylnorstatine-(R)-5,5-dimethyl-1,3-thiazolidine-4-carboxylic acid-Leu-Met-NH2 (HTLV-I inhibition 30%); Human T-cell leukemia virus type I [Kimura 2007]
- Ac-Gln-Val-allophenylnorstatine-(R)-5,5-dimethyl-1,3-thiazolidine-4-carboxylic acid-Thr-Met-NH2 (HTLV-I inhibition below 30%); Human T-cell leukemia virus type I [Kimura 2007]
- Ac-Gln-Val-allophenylnorstatine-(R)-5,5-dimethyl-1,3-thiazolidine-4-carboxylic acid-Val-Met-NH2 (HTLV-I inhibition 66%; HTLV-I inhibition 99%); Human T-cell leukemia virus type I [Kimura 2007]
- Ac-Gln-Val-allophenylnorstatine-Pro-Val-Met-His-OH (HTLV-I inhibition 49%); Human T-cell leukemia virus type I [Kimura 2007]
- Ac-Ile-Val-allophenylnorstatine-(R)-5,5-dimethyl-1,3-thiazolidine-4-carboxylic acid-Ile-Met-NH2 (HTLV-I inhibition 94%); Human T-cell leukemia virus type I [Kimura 2007]
- Ac-Ile-Val-allophenylnorstatine-(R)-5,5-dimethyl-1,3-thiazolidine-4-carboxylic acid-Val-Gln-NH2 (HTLV-I inhibition 86%); Human T-cell leukemia virus type I [Kimura 2007]
- Ac-Ile-Val-allophenylnorstatine-(R)-5,5-dimethyl-1,3-thiazolidine-4-carboxylic acid-Val-Ile-NH2 (HTLV-I inhibition 78%); Human T-cell leukemia virus type I [Kimura 2007]
- Ac-Ile-Val-allophenylnorstatine-(R)-5,5-dimethyl-1,3-thiazolidine-4-carboxylic acid-Val-Leu-NH2 (HTLV-I inhibition 54%); Human T-cell leukemia virus type I [Kimura 2007]
- Ac-Ile-Val-allophenylnorstatine-(R)-5,5-dimethyl-1,3-thiazolidine-4-carboxylic acid-Val-Met-NH2 (HTLV-I inhibition 87%); Human T-cell leukemia virus type I [Kimura 2007]
- Ac-Ile-Val-allophenylnorstatine-(R)-5,5-dimethyl-1,3-thiazolidine-4-carboxylic acid-Val-Phe-NH2 (HTLV-I inhibition 84%); Human T-cell leukemia virus type I [Kimura 2007]
- Ac-Ile-Val-allophenylnorstatine-(R)-5,5-dimethyl-1,3-thiazolidine-4-carboxylic acid-Val-Val-NH2 (HTLV-I inhibition 70%); Human T-cell leukemia virus type I [Kimura 2007]
- Ac-Leu-Lys-Ala-Gln-Ile-His-Phe; Human T-cell leukemia virus type I [Shuker 2003]
- Ac-Leu-Val-allophenylnorstatine-(R)-5,5-dimethyl-1,3-thiazolidine-4-carboxylic acid-Val-Met-NH2 (HTLV-I inhibition 83%); Human T-cell leukemia virus type I [Kimura 2007]
- Ac-Leu-Val-Phe-H; Human T-cell leukemia virus type I [Shuker 2003]
- Ac-Phe-Val-allophenylnorstatine-(R)-5,5-dimethyl-1,3-thiazolidine-4-carboxylic acid-Val-Met-NH2 (HTLV-I inhibition 74%); Human T-cell leukemia virus type I [Kimura 2007]
- Ac-Pro-Gln-Ile-Thr-Leu-Trp-Gln-Arg-Pro-NH2; Human T-cell leukemia virus type I [Shuker 2003]
- Ac-Ser-Leu-Asn-Phe-CH(OH)CH2NH-Pro-Ile-Val-methyl ester; Human T-cell leukemia virus type I [Shuker 2003]
- Ac-Ser-Leu-Asn-Phe-CH(OH)CH2NH-Pro-Ile-Val-methyl ester (i.e. JG-365); Human T-cell leukemia virus type I [Ding 1998a]
- Ac-Thr-Leu-Asn-Phe; Human T-cell leukemia virus type I [Shuker 2003]
- Ac-Thr-Val-Ser-Phe-Asn-Phe; Human T-cell leukemia virus type I [Shuker 2003]
- Ac-Val-allophenylnorstatine-Pro-Val-Met-His-OH (HTLV-I inhibition below 30%); Human T-cell leukemia virus type I [Kimura 2007]
- Ac-Val-Val-allophenylnorstatine-(R)-5,5-dimethyl-1,3-thiazolidine-4-carboxylic acid-Val-Met-NH2 (HTLV-I inhibition 77%); Human T-cell leukemia virus type I [Kimura 2007]
- acetyl-(L-(+)-alpha-phenylglycine)-(L-tert-leucine)-(allophenylnorstatine)-[(R)-5,5-dimethyl-1,3-thiazolidine-4-carboxylic acid]-((2,2-dimethylpropyl)amino); Human T-cell leukemia virus type I [Nguyen 2008]
- acetyl-(L-(+)-alpha-phenylglycine)-(L-tert-leucine)-(allophenylnorstatine)-[(R)-5,5-dimethyl-1,3-thiazolidine-4-carboxylic acid]-((2-methylprop-2-en-1-yl)amino); Human T-cell leukemia virus type I [Nguyen 2008]
- acetyl-(L-(+)-alpha-phenylglycine)-(L-tert-leucine)-(allophenylnorstatine)-[(R)-5,5-dimethyl-1,3-thiazolidine-4-carboxylic acid]-((2-methylpropyl)amino); Human T-cell leukemia virus type I [Nguyen 2008]
- acetyl-(L-(+)-alpha-phenylglycine)-(L-tert-leucine)-(allophenylnorstatine)-[(R)-5,5-dimethyl-1,3-thiazolidine-4-carboxylic acid]-((cyclopropyl)amino); Human T-cell leukemia virus type I [Nguyen 2008]
- acetyl-(L-(+)-alpha-phenylglycine)-(L-tert-leucine)-(allophenylnorstatine)-[(R)-5,5-dimethyl-1,3-thiazolidine-4-carboxylic acid]-(2-methylbenzylamino); Human T-cell leukemia virus type I [Nguyen 2008]
- acetyl-(L-(+)-alpha-phenylglycine)-(L-tert-leucine)-(allophenylnorstatine)-[(R)-5,5-dimethyl-1,3-thiazolidine-4-carboxylic acid]-(3-iodobenzylamino); Human T-cell leukemia virus type I [Nguyen 2008]
- acetyl-(L-(+)-alpha-phenylglycine)-(L-tert-leucine)-(allophenylnorstatine)-[(R)-5,5-dimethyl-1,3-thiazolidine-4-carboxylic acid]-(prop-2-en-1-ylamino); Human T-cell leukemia virus type I [Nguyen 2008]
- acetyl-(L-(+)-alpha-phenylglycine)-(L-tert-leucine)-(allophenylnorstatine)-[(R)-5,5-dimethyl-1,3-thiazolidine-4-carboxylic acid]-(propylamino); Human T-cell leukemia virus type I [Nguyen 2008]
- acetyl-(L-(+)-alpha-phenylglycine)-(L-tert-leucine)-(allophenylnorstatine)-[(R)-5,5-dimethyl-1,3-thiazolidine-4-carboxylic acid]-Ile-Gln-NH2; Human T-cell leukemia virus type I [Nguyen 2008]

References:
[Kobayashi 1991] Kobayashi, M.; Ohi, Y.; Asano, T.; Hayakawa, T.; Kato, K.; Kakinuma, A.; Hatanaka, M. Purification and characterization of human T-cell leukemia virus type I protease produced in Escherichia coli (1991), FEBS Lett., 293, 106-110.
[Llido 1993] Llido, S.; Langlois d'Estaintot, B.; Dautant, A.; Geoffre, S.; Picard, P.; Precigoux, G. Conformational study of a putative HTLV-1 retroviral protease inhibitor (1993), Acta Crystallogr. Sect. D, 49, 344-348.
[Ding 1998a] Ding, Y.S.; Rich, D.H.; Ikeda, R.A. Substrates and inhibitors of human T-cell leukemia virus type I protease (1998), Biochemistry, 37, 17514-17518.
[Hayakawa 1992] Hayakawa, T.; Misumi, Y.; Kobayashi, M.; Yamamoto, Y.; Fujisawa, Y. Requirement of N- and C-terminal regions for enzymatic activity of human T-cell leukemia virus type I protease (1992), Eur. J. Biochem., 206, 919-925.
[Akaji 2003] Akaji, K.; Teruya, K.; Aimoto, S. Solid-Phase Synthesis of HTLV-1 Protease Inhibitors Containing Hydroxyethylamine Dipeptide Isostere (2003), J. Org. Chem., 68, 4755-4763.
[Tözser 2000] Tözser, J.; Zahuczky, G.; Bagossi, P.; Louis, J.M.; Copeland, T.D.; Oroszlan, S.; Harrison, R.W.; Weber, I.T. Comparison of the substrate specificity of the human T-cell leukemia virus and human immunodeficiency virus proteinases (2000), Eur. J. Biochem., 267, 6287-6295.
[Davis 2003] Davis, D.A.; Brown, C.A.; Newcomb, F.M.; Boja, E.S.; Fales, H.M.; Kaufman, J.; Stahl, S.J.; Wingfield, P.; Yarchoan, R. Reversible oxidative modification as a mechanism for regulating retroviral protease dimerization and activation (2003), J. Virol., 77, 3319-3325.
[Louis 1999] Louis, J.M.; Oroszlan, S.; Tozser, J. Stabilization from autoproteolysis and kinetic characterization of the human T-cell leukemia virus type 1 proteinase (1999), J. Biol. Chem., 274, 6660-6666.
[Saiga 1993] Saiga, A.; Tanaka, T.; Orita, S.; Sato, A.; Sato, S.; Hachisu, T.; Abe, K.; Kimura, Y.; Kondo, Y.; Fujiwara, T.; et al. Human T-cell leukemia virus type 1 protease protein expressed in Escherichia coli possesses aspartic proteinase activity (1993), Arch. Virol., 128, 195-210.
[Ding 1998b] Ding, Y.S.; Owen, S.M.; Lal, R.B.; Ikeda, R.A. Efficient expression and rapid purification of human T-cell leukemia virus type 1 protease (1998), J. Virol., 72, 3383-3386.
[Pettit 1998] Pettit, S.C.; Sanchez, R.; Smith, T.; Wehbie, R.; Derse, D.; Swanstrom, R. HIV type 1 protease inhibitors fail to inhibit HTLV-I Gag processing in infected cells (1998), AIDS Res. Hum. Retroviruses, 14, 1007-1014.
[Mariani 2003] Mariani, V.L.; Shuker, S.B. Identification of the RT-RH/IN cleavage site of HTLV-I (2003), Biochem. Biophys. Res. Commun., 300, 268-270.
[Ha 2002] Ha, J.J.; Gaul, D.A.; Mariani, V.L.; Ding, Y.S.; Ikeda, R.A.; Shuker, S.B. HTLV-I protease cleavage of P19/24 substrates is not dependent on NaCl concentration (2002), Bioorg. Chem., 30, 138-144.
[Shuker 2003] Shuker, S.B.; Mariani, V.L.; Herger, B.E.; Dennison, K.J. Understanding HTLV-I Protease (2003), Chem. Biol., 10, 373-380.
[Bagossi 2005] Bagossi, P.; Sperka, T.; Feher, A.; Kadas, J.; Zahuczky, G.; Miklossy, G.; Boross, P.; Toezser, J. Amino acid preferences for a critical substrate binding subsite of retroviral proteases in type 1 cleavage sites (2005), J. Virol., 79, 4213-4218.
[Herger 2004] Herger, B.E.; Mariani, V.L.; Dennison, K.; Shuker, S.B. The 10 C-terminal residues of HTLV-I protease are not necessary for enzymatic activity (2004), Biochem. Biophys. Res. Commun., 320, 1306-1308.
[Alvarez 2006] Alvarez, E.; Castello, A.; Menendez-Arias, L.; Carrasco, L. HIV protease cleaves poly(A)-binding protein (2006), Biochem. J., 396, 219-226.
[Kadas 2004] Kadas, J.; Weber, I.T.; Bagossi, P.; Miklossy, G.; Boross, P.; Oroszlan, S.; Toezser, J. Narrow substrate specificity and sensitivity toward ligand-binding site mutations of human T-cell Leukemia virus type 1 protease (2004), J. Biol. Chem., 279, 27148-27157.
[Li 2005] Li, M.; Laco, G.S.; Jaskolski, M.; Rozycki, J.; Alexandratos, J.; Wlodawer, A.; Gustchina, A. Crystal structure of human T cell leukemia virus protease, a novel target for anticancer drug design (2005), Proc. Natl. Acad. Sci. USA, 102, 18332-18337.
[Zhang 2008] Zhang, M.; Nguyen, J.T.; Kumada, H.O.; Kimura, T.; Cheng, M.; Hayashi, Y.; Kiso, Y. Synthesis and activity of tetrapeptidic HTLV-I protease inhibitors possessing different P(3)-cap moieties (2008), Bioorg. Med. Chem., 16, 5795-5802.
[Naka 2006] Naka, H.; Teruya, K.; Bang, J.K.; Aimoto, S.; Tatsumi, T.; Konno, H.; Nosaka, K.; Akaji, K. Evaluations of substrate specificity and inhibition at PR/p3 cleavage site of HTLV-1 protease (2006), Bioorg. Med. Chem. Lett., 16, 3761-3764.
[Kimura 2007] Kimura, T.; Nguyen, J.T.; Maegawa, H.; Nishiyama, K.; Arii, Y.; Matsui, Y.; Hayashi, Y.; Kiso, Y. Chipping at large, potent human T-cell leukemia virus type 1 protease inhibitors to uncover smaller, equipotent inhibitors (2007), Bioorg. Med. Chem. Lett., 17, 3276-3280.
[Nguyen 2008] Nguyen, J.T.; Zhang, M.; Kumada, H.O.; Itami, A.; Nishiyama, K.; Kimura, T.; Cheng, M.; Hayashi, Y.; Kiso, Y. Truncation and non-natural amino acid substitution studies on HTLV-I protease hexapeptidic inhibitors (2008), Bioorg. Med. Chem. Lett., 18, 366-370.
[Tatsumi 2010] Tatsumi, T.; Awahara, C.; Naka, H.; Aimoto, S.; Konno, H.; Nosaka, K.; Akaji, K. Evaluation of retro-inverso modifications of HTLV-1 protease inhibitors containing a hydroxyethylamine isoster (2010), Bioorg. Med. Chem., 18, 2720-2727.
[Satoh 2010] Satoh, T.; Li, M.; Nguyen, J.T.; Kiso, Y.; Gustchina, A.; Wlodawer, A. Crystal structures of inhibitor complexes of human T-cell leukemia virus (HTLV-1) protease (2010), J. Mol. Biol., 401, 626-641.
[Nguyen 2011a] Nguyen, J.; Kato, K.; Kumada, H.; Hidaka, K.; Kimura, T.; Kiso, Y. Maintaining potent HTLV-I protease inhibition without the P3-cap moiety in small tetrapeptidic inhibitors (2011), Bioorg. Med. Chem. Lett., 21, 1832-1837.
[Nguyen 2011b] Nguyen, J.T.; Kato, K.; Hidaka, K.; Kumada, H.O.; Kimura, T.; Kiso, Y. Design and synthesis of several small-size HTLV-I protease inhibitors with different hydrophilicity profiles (2011), Bioorg. Med. Chem. Lett., 21, 2425-2429.
[Li 2010] Li, C.; Li, X.; Lu, W. Total chemical synthesis of human T-cell leukemia virus type 1 protease via native chemical ligation (2010), Biopolymers, 94, 487-494.
[Rücker 2011] Rücker, P.; Horn, A.; Meiselbach, H.; Sticht, H. A comparative study of HIV-1 and HTLV-I protease structure and dynamics reveals a conserved residue interaction network (2011), J. Mol. Model., 17, 2693-2705.
[Kumada 2011] Kumada, H.O.; Nguyen, J.T.; Kakizawa, T.; Hidaka, K.; Kimura, T.; Hayashi, Y.; Kiso, Y. Development of [Ile40]HTLV-I protease inhibition assay using novel fluorogenic and chromogenic substrate (2011), J. Pept. Sci., 17, 569-575.
[Ma 2015] Ma, S.; Vogt, K.; Petrillo, N.; Ruhoff, A. Characterizing the protonation states of the catalytic residues in apo and substrate-bound human T-cell leukemia virus type 1 protease (2015), Comput. Biol. Chem., 56, 61-70.
[Selvaraj 2014] Selvaraj, C.; Singh, P.; Singh, S.K. Molecular insights on analogs of HIV PR inhibitors toward HTLV-1 PR through QM/MM interactions and molecular dynamics studies: comparative structure analysis of wild and mutant HTLV-1 PR (2014), J. Mol. Recognit., 27, 696-706.
[Kuhnert 2015] Kuhnert, M.; Blum, A.; Steuber, H.; Diederich, W.E. Privileged structures meet human T-cell leukemia virus-1 (HTLV-1) C2-symmetric 3,4-disubstituted pyrrolidines as nonpeptidic HTLV-1 protease inhibitors (2015), J. Med. Chem., 58, 4845-4850 .
[Kheirabadi 2016] Kheirabadi, M.; Maleki, J.; Soufian, S.; Hosseini, S. Design of new potent HTLV-1 protease inhibitors in silico study (2016), Mol. Biol. Res. Commun., 5, 19-30 .
[Selvaraj 2015] Selvaraj, C.; Omer, A.; Singh, P.; Singh, S. Molecular insights of protein contour recognition with ligand pharmacophoric sites through combinatorial library design and MD simulation in validating HTLV-1 PR inhibitors (2015), Mol. Biosyst., 11, 178-189 .